A compound

Properties:
Formula: C4H6O2
Exact mass: 86.0368
Mol weight: 86.09

Reactions:
Butanoic acid + NAD+ <=> this compound + NADH + H+ (R01689, EC 1.3.1.31)

Classification:
Lipids > FA  Fatty acyls > FA01 Fatty Acids and Conjugates > FA0103 Unsaturated fatty acids > Monounsaturated fatty acids

Name of this compound: 2-Butenoate
KEGG compound C01771
Also called: 2-Butenoic acid; Crotonic acid; 3-Methylacrylic acid; (E)-But-2-enoic acid

Cross-references:
CAS: 3724-65-0
PubChem: 4904
LIPIDMAPS: LMFA01030195
PDB-CCD: BEO[PDBj]
NIKKAJI: J109.464E
